Organism: Yersinia pestis bv. Antiqua (strain Nepal516)

Sub-pathway: CTP from cytidine
Step 1 of 3: Uridine kinase, gene udk (YPN_2456), UniProt Q1CGU6, EC 2.7.1.48
  uridine + ATP = UMP + ADP + H(+) [RHEA:16825]
  cytidine + ATP = CMP + ADP + H(+) [RHEA:24674]
  Location: Cytoplasm
  Evidence for the pathway: by sequence model

Pathway: CTP biosynthesis via salvage pathway (pyrimidine metabolism) in Yersinia pestis bv. Antiqua (strain Nepal516).
